Organism: Homo sapiens
Source: Vesiclepedia, tissue

Members (5166):
1. MIOS, MISP, MITD1, MIX23, MKI67, MLANA, MLF2, MLKL, MLLT11, MLPH, MMAA, MMAB, MME, MMGT1, MMP11, MMP13, MMP14, MMP15, MMP19, MMP2, MMP28, MMP7, MOB1A, MOB3A, MOB4, MOG, MOGS, MORC3, MOXD1, MPC2, MPDU1, MPG, MPI, MPO, MPP1, MPP7, MPST, MPV17, MPZ, MPZL1, MPZL2, MRAS, MRC2, MREG, MRGPRF, MRI1, MROH2B, MRPL1, MRPL10, MRPL12
2. MRPL13, MRPL14, MRPL15, MRPL18, MRPL20, MRPL21, MRPL22, MRPL23, MRPL27, MRPL28, MRPL30, MRPL37, MRPL39, MRPL40, MRPL41, MRPL43, MRPL44, MRPL45, MRPL46, MRPL48, MRPL49, MRPL50, MRPL53, MRPL57, MRPL58, MRPL9, MRPS14, MRPS15, MRPS18B, MRPS2, MRPS21, MRPS22, MRPS24, MRPS26, MRPS27, MRPS33, MRPS34, MRPS35, MRPS7, MRPS9, MRRF, MRTO4, MSH2, MSH3, MSH6, MSI2, MSMO1, MSN, MSRA, MST1R
3. MT-ATP6, MT-CO2, MT-CYB, MT-ND1, MT-ND4, MT-ND5, MTA1, MTA2, MTAP, MTCH2, MTDH, MTHFD1, MTHFD1L, MTHFD2, MTHFR, MTHFS, MTM1, MTMR2, MTMR8, MTOR, MTPN, MTR, MTREX, MTX1, MTX2, MUC1, MUC13, MUC16, MUC4, MUC5AC, MUC5B, MVB12A, MVB12B, MVD, MVK, MVP, MX1, MX2, MXRA5, MXRA7, MXRA8, MYADM, MYBBP1A, MYCBP, MYCBP2, MYG1, MYH10, MYH11, MYH14, MYH9
4. MYL10, MYL12A, MYL2, MYL3, MYL4, MYL6, MYL6B, MYL9, MYO10, MYO15B, MYO18A, MYO1A, MYO1B, MYO1D, MYO1F, MYO5A, MYO5C, MYO6, MYO9B, MYOCD, MYOF, MYOM1, MYORG, MYOZ2, MYZAP, MZB1, MZT2A, NAA10, NAA15, NAA16, NAA25, NAA38, NAA50, NAA60, NAALADL1, NACA, NADK, NADK2, NADSYN1, NAE1, NAGA, NAGK, NAMPT, NANP, NANS, NAP1L1, NAP1L4, NAPA, NAPEPLD, NAPG
5. NAPRT, NARS1, NAT10, NAT2, NAXD, NAXE, NBEA, NBEAL2, NBPF3, NCAM1, NCAM2, NCAPD2, NCAPD3, NCAPG, NCAPH, NCBP1, NCBP2, NCDN, NCEH1, NCF1, NCK1, NCK2, NCKAP1, NCKAP1L, NCL, NCLN, NCOA4, NCOA5, NCSTN, NDE1, NDFIP1, NDFIP2, NDNF, NDRG1, NDRG2, NDRG3, NDRG4, NDUFA11, NDUFA12, NDUFA13, NDUFA2, NDUFA4, NDUFA7, NDUFA8, NDUFA9, NDUFAB1, NDUFAF2, NDUFAF3, NDUFAF4, NDUFB10
6. NDUFB11, NDUFB3, NDUFB4, NDUFB6, NDUFB7, NDUFB8, NDUFB9, NDUFC2, NDUFS2, NDUFS3, NDUFS4, NDUFS5, NDUFS6, NDUFS7, NDUFS8, NDUFV1, NDUFV2, NEB, NECAP2, NECTIN1, NECTIN2, NECTIN3, NECTIN4, NEDD1, NEDD4, NEDD4L, NEDD8, NEFL, NEFM, NEGR1, NEK6, NEK9, NELFB, NELFCD, NELL2, NENF, NEO1, NES, NEU1, NEU3, NEXN, NF1, NF2, NFKB2, NFYC, NGDN, NGFR, NGLY1, NHERF1, NHERF2
7. NHLRC2, NHLRC3, NHP2, NHSL1, NHSL3, NIBAN1, NIBAN2, NIFK, NINJ1, NINJ2, NIP7, NIPSNAP1, NIT1, NIT2, NKD1, NKRF, NLE1, NLGN1, NLGN4X, NLN, NLRP1, NLRP2, NLRX1, NME1, NME2, NME2P1, NME3, NME4, NMES1, NMRAL1, NMT1, NMT2, NMU, NNT, NOB1, NOC2L, NOC3L, NOC4L, NOL11, NOL3, NOL6, NOLC1, NOM1, NONO, NOP16, NOP2, NOP58, NOSIP, NOSTRIN, NOTCH2
8. NOTCH3, NOTUM, NPC1, NPC2, NPDC1, NPLOC4, NPM1, NPM3, NPNT, NPR1, NPR2, NPTN, NPTX1, NPW, NPY1R, NQO1, NR2C2AP, NRAC, NRAS, NRBF2, NRBP1, NRDC, NRN1, NRP1, NRP2, NRSN2, NSDHL, NSFL1C, NSMCE1, NSMCE2, NSUN2, NSUN5, NSUN6, NT5C, NT5C2, NT5C3A, NT5DC3, NTMT1, NTN1, NTN4, NTS, NTSR1, NUBP2, NUCB1, NUCB2, NUDC, NUDCD1, NUDT12, NUDT15, NUDT16L1
9. NUDT2, NUDT21, NUDT3, NUDT4, NUDT9, NUP107, NUP133, NUP155, NUP188, NUP205, NUP210, NUP210L, NUP214, NUP35, NUP37, NUP43, NUP50, NUP62, NUP85, NUP88, NUP93, NUP98, NUTF2, NXF1, NXN, OAF, OAS1, OAS2, OAS3, OASL, OAT, OCA2, OCC1, OCIAD1, OCIAD2, OCLN, ODR4, OGA, OGDH, OGFOD1, OGT, OLA1, OLFM1, OLFM2, OLFM4, OLFML2A, OLFML3, OLR1, OPA1, OPA3
10. OPLAH, OPTN, OR10A5, OR2K2, OR3A3, OR4A16, OR52B4, OR5H2, OR5P3, OR5V1, ORAI1, ORMDL1, ORMDL3, OSBP, OSBPL11, OSBPL3, OSBPL8, OSCP1, OSGEP, OSMR, OSTC, OSTM1, OTOF, OTUB1, OTUB2, OTUD5, OTUD6B, OTUD7B, OTULIN, OVCA2, OXCT1, OXSR1, P2RX7, P2RY2, P2RY4, P2RY8, P3H1, P3H2, P4HA2, P4HB, PA2G4, PAAF1, PABPC1, PABPC3, PABPC4, PABPN1, PACC1, PACSIN1, PACSIN2, PADI3
11. PAF1, PAFAH1B1, PAFAH1B2, PAFAH1B3, PAFAH2, PAG1, PAH, PAICS, PAIP1, PAK4, PALD1, PALLD, PALM, PALS1, PAM, PAM16, PANK4, PAPLN, PAPOLB, PAPPA, PAPSS2, PARD3, PARP1, PARP12, PARP14, PARP9, PARVA, PARVB, PARVG, PATJ, PATL1, PBDC1, PBK, PBLD, PBOV1, PBX4, PBXIP1, PCBD1, PCBP1, PCBP2, PCBP3, PCDH12, PCDH18, PCDHB16, PCDHGC3, PCK2, PCLO, PCM1, PCNA, PCNP
12. PCOLCE, PCOLCE2, PCSK1, PCSK1N, PCSK2, PCSK6, PCSK9, PCTP, PCYOX1, PCYOX1L, PCYT2, PDAP1, PDCD2L, PDCD4, PDCD5, PDCD6, PDCD6IP, PDCD7, PDCL3, PDE1A, PDE1C, PDE3B, PDE5A, PDE6D, PDE8B, PDGFC, PDGFD, PDGFRB, PDGFRL, PDHB, PDHX, PDIA3, PDIA5, PDIA6, PDK3, PDLIM1, PDLIM2, PDLIM4, PDLIM5, PDLIM7, PDP1, PDRG1, PDS5A, PDS5B, PDZD11, PDZD2, PDZK1, PDZK1IP1, PEA15, PEBP1
13. PECAM1, PEF1, PEG10, PELI1, PELI2, PELO, PELP1, PES1, PEX11B, PEX14, PEX16, PFAS, PFDN2, PFDN4, PFDN5, PFDN6, PFKFB3, PFKL, PFKM, PFKP, PFN1, PFN2, PGAM1, PGAM2, PGAM4, PGAP6, PGBD5, PGD, PGK1, PGK2, PGLS, PGLYRP3, PGM1, PGM2, PGM2L1, PGM3, PGP, PGPEP1, PGRMC1, PHACTR4, PHB1, PHB2, PHF10, PHF14, PHF5A, PHF6, PHGDH, PHKA1, PHLDA1, PHLDA2
14. PHLDA3, PHPT1, PHYHIPL, PI15, PI4K2A, PI4KA, PIEZO1, PIGP, PIGR, PIGS, PIGU, PIK3AP1, PIK3C2A, PIK3CG, PIK3R1, PIK3R2, PIN1, PIN4, PIP4K2A, PIP4K2B, PIP4K2C, PIP4P1, PIP4P2, PIP5K1A, PIP5K1C, PIPOX, PIPSL, PITHD1, PITPNA, PITRM1, PKLR, PKM, PKN1, PKN2, PKP1, PKP2, PKP3, PKP4, PLA2G2A, PLA2G2D, PLA2G4A, PLAA, PLAAT3, PLAC8, PLAT, PLAU, PLAUR, PLBD1, PLBD2, PLCB1
15. PLCB3, PLCB4, PLCD1, PLCD3, PLCG2, PLD1, PLD2, PLD5, PLEC, PLEK, PLEKHA4, PLEKHA5, PLEKHB2, PLEKHF1, PLEKHF2, PLEKHO2, PLEKHS1, PLG, PLGRKT, PLIN2, PLIN3, PLK1, PLOD1, PLOD2, PLOD3, PLP1, PLP2, PLPBP, PLPP2, PLPP3, PLRG1, PLS1, PLS3, PLSCR1, PLSCR3, PLSCR4, PLTP, PLXNA1, PLXNA2, PLXNA4, PLXNB1, PLXNB2, PLXNB3, PLXNC1, PLXND1, PMEL, PML, PMPCA, PMVK, PNMA2
16. PNN, PNP, PNPO, PNRC1, PODXL2, POF1B, POFUT1, POGLUT1, POLD1, POLDIP2, POLE, POLE3, POLE4, POLR1A, POLR1B, POLR1C, POLR1D, POLR2A, POLR2B, POLR2C, POLR2E, POLR2H, POLR2I, POLR2J, POLR2L, POLR3A, POLR3B, POLR3H, POMP, PON2, POP1, POP7, POR, POSTN, POTEE, PPA1, PPAN, PPAT, PPCS, PPFIA1, PPFIBP1, PPIA, PPIB, PPIC, PPID, PPIE, PPIF, PPIH, PPIL1, PPIL2
17. PPIL3, PPIL4, PPIP5K1, PPL, PPM1F, PPM1G, PPME1, PPOX, PPP1CA, PPP1CC, PPP1R12A, PPP1R13L, PPP1R14A, PPP1R14B, PPP1R16A, PPP1R16B, PPP1R18, PPP1R2B, PPP1R7, PPP2CA, PPP2CB, PPP2R1A, PPP2R1B, PPP2R2A, PPP2R5A, PPP2R5D, PPP3CA, PPP4C, PPP4R2, PPP5C, PPP6C, PPP6R1, PRAF2, PRC1, PRDX1, PRDX2, PRDX3, PRDX4, PRDX6, PREB, PRELP, PREP, PREX1, PREX2, PRF1, PRG2, PRG4, PRICKLE2, PRIM1, PRIM2
18. PRKACA, PRKACB, PRKACG, PRKAG1, PRKAR1A, PRKAR1B, PRKAR2A, PRKAR2B, PRKCB, PRKCI, PRKCSH, PRKD3, PRKRA, PRMT1, PRMT5, PRNP, PROM1, PROM2, PROS1, PROSER2, PRPF19, PRPF3, PRPF31, PRPF38A, PRPF4, PRPF40A, PRPF6, PRPF8, PRPS1, PRPS2, PRPSAP1, PRPSAP2, PRR12, PRR15L, PRR7, PRRC1, PRSS2, PRSS23, PRSS3, PRSS35, PRSS8, PRTN3, PSAP, PSAT1, PSCA, PSEN1, PSENEN, PSG9, PSIP1, PSMA2
19. PSMA3, PSMA5, PSMA6, PSMA7, PSMB1, PSMB10, PSMB2, PSMB3, PSMB4, PSMB5, PSMB6, PSMB7, PSMB8, PSMC1, PSMC2, PSMC5, PSMC6, PSMD1, PSMD10, PSMD11, PSMD13, PSMD14, PSMD2, PSMD3, PSMD4, PSMD5, PSMD6, PSMD8, PSMD9, PSME1, PSME2, PSME3, PSME4, PSMF1, PSMG1, PSMG2, PSMG3, PSMG4, PSPC1, PSPH, PSTPIP2, PTBP1, PTBP3, PTDSS1, PTER, PTGES, PTGES2, PTGES3, PTGFRN, PTGR1
20. PTGS1, PTGS2, PTHLH, PTK2, PTK7, PTMA, PTMS, PTN, PTP4A1, PTP4A2, PTPA, PTPMT1, PTPN1, PTPN11, PTPN12, PTPN14, PTPN2, PTPN23, PTPN6, PTPRA, PTPRB, PTPRC, PTPRD, PTPRE, PTPRF, PTPRH, PTPRJ, PTPRK, PTPRM, PTPRU, PTPRZ1, PTRH2, PTRHD1, PTTG1IP, PTX3, PUF60, PUM1, PUM3, PURA, PURB, PUS1, PUS7, PVALB, PVR, PXDN, PXDNL, PXK, PXN, PYCARD, PYCR1
21. PYCR2, PYCR3, PYGB, PYGL, PYGM, PYM1, QARS1, QDPR, QNG1, QPRT, QSOX1, QTRT1, QTRT2, RAB10, RAB11A, RAB11B, RAB11FIP1, RAB11FIP5, RAB12, RAB17, RAB18, RAB1A, RAB20, RAB22A, RAB23, RAB24, RAB27A, RAB27B, RAB2A, RAB2B, RAB32, RAB34, RAB35, RAB36, RAB39A, RAB3A, RAB3B, RAB3C, RAB3GAP2, RAB4A, RAB4B, RAB5A, RAB5B, RAB5C, RAB6A, RAB6B, RAB6C, RAB7A, RAB8A, RAB8B
22. RABAC1, RABGAP1, RABGEF1, RABGGTB, RABIF, RABL6, RAC1, RAC2, RAC3, RACGAP1, RACK1, RAD21, RAD23A, RAD23B, RAD50, RAD54B, RADIL, RAE1, RAI14, RALA, RALB, RALY, RAN, RANBP1, RANBP10, RANBP2, RANBP6, RANBP9, RANGAP1, RANGRF, RAP1A, RAP1B, RAP2A, RAP2B, RAP2C, RAPH1, RARRES1, RARRES2, RASA2, RASA3, RASAL3, RB1, RBBP4, RBBP7, RBM12B, RBM15, RBM26, RBM27, RBM28, RBM3
23. RBM39, RBM4, RBM42, RBM8A, RBMX, RBP1, RBX1, RCC1, RCC2, RCN1, RCN2, RCOR1, RDH10, RDH13, RDX, RECQL, REEP5, REEP6, REG4, RELA, RELL1, RELN, RELT, REP15, REPIN1, RER1, RETREG3, RETSAT, REXO2, RFC2, RFC3, RFC4, RFC5, RFTN1, RFTN2, RGN, RGS19, RGS20, RGS4, RHAG, RHBDD2, RHBDF2, RHOA, RHOB, RHOBTB3, RHOC, RHOF, RHOG, RHOH, RHOJ
24. RHOV, RHOXF2, RHPN2, RIC8A, RICTOR, RIDA, RIF1, RIGI, RIMOC1, RIN1, RIOK1, RIOK2, RIPOR1, RIT1, RLBP1, RMDN1, RMDN3, RMI2, RMND1, RNASE4, RNASEH2A, RNASEH2B, RNASEH2C, RNASET2, RND3, RNF11, RNF13, RNF130, RNF20, RNF213, RNF40, RNF43, RNH1, RNMT, RNPS1, RO60, ROBO1, ROBO2, ROCK1, ROCK2, ROMO1, ROR1, ROR2, ROS1, RP2, RPA1, RPA2, RPA3, RPAP1, RPE
25. RPF2, RPIA, RPL10, RPL10A, RPL10L, RPL11, RPL12, RPL13, RPL13A, RPL14, RPL15, RPL17, RPL18, RPL18A, RPL19, RPL21, RPL22, RPL22L1, RPL23, RPL23A, RPL24, RPL26L1, RPL27, RPL27A, RPL28, RPL29, RPL3, RPL30, RPL31, RPL32, RPL34, RPL35, RPL36, RPL36A, RPL36AL, RPL37A, RPL38, RPL4, RPL5, RPL6, RPL7, RPL7A, RPL8, RPL9P8, RPLP0, RPLP0P6, RPLP1, RPN1, RPN2, RPP14
26. RPRD1B, RPS10, RPS11, RPS12, RPS13, RPS14, RPS15, RPS15A, RPS16, RPS17, RPS18, RPS19, RPS19BP1, RPS2, RPS21, RPS24, RPS25, RPS26, RPS27, RPS27A, RPS27L, RPS3, RPS3A, RPS4X, RPS4Y1, RPS5, RPS6, RPS6KA1, RPS6KA3, RPS6KA5, RPS8, RPS9, RPSA, RRAD, RRAGA, RRAGC, RRAS, RRAS2, RRBP1, RRM1, RRM2, RRM2B, RRN3, RRP1, RRP12, RRP15, RRP8, RRP9, RSL1D1, RSL24D1
27. RSPH6A, RSPRY1, RSU1, RTCA, RTCB, RTF2, RTL8C, RTN1, RTN3, RTN4, RTN4RL2, RTRAF, RUFY1, RUFY3, RUNX1, RUSC1, RUVBL1, RUVBL2, S100A1, S100A10, S100A11, S100A12, S100A13, S100A14, S100A16, S100A2, S100A4, S100A6, S100A7, S100A8, S100A9, S100B, S1PR1, S1PR2, S1PR4, SAA1, SAA2, SAFB2, SAMD5, SAMD9, SAMD9L, SAMM50, SAR1A, SAR1B, SARS1, SARS2, SART3, SASH3, SBDS, SBF1
28. SBNO1, SBSN, SBSPON, SCAI, SCAMP1, SCAMP3, SCAMP4, SCARB2, SCCPDH, SCD, SCFD1, SCG2, SCG5, SCLY, SCP2, SCPEP1, SCRIB, SCYL1, SDC1, SDC2, SDC3, SDC4, SDCBP, SDCBP2, SDF2, SDF2L1, SDF4, SDHA, SDHAF2, SDHB, SDSL, SEC11A, SEC13, SEC14L1, SEC14L2, SEC16A, SEC22A, SEC22B, SEC23A, SEC23B, SEC24A, SEC24B, SEC24C, SEC24D, SEC61A1, SEC61B, SEC61G, SECTM1, SEH1L, SEL1L
29. SELENOF, SELENOI, SELENOO, SELP, SELPLG, SEMA3A, SEMA3B, SEMA3D, SEMA3F, SEMA4A, SEMA4C, SEMA4D, SEMA5A, SEMG1, SEPTIN1, SEPTIN10, SEPTIN11, SEPTIN2, SEPTIN4, SEPTIN6, SEPTIN7, SEPTIN8, SERAC1, SERINC1, SERINC3, SERINC5, SERPINA1, SERPINA3, SERPINB1, SERPINB12, SERPINB2, SERPINB3, SERPINB4, SERPINB6, SERPINB8, SERPINB9, SERPINC1, SERPIND1, SERPINE1, SERPINE2, SERPINF1, SERPINF2, SESTD1, SET, SETBP1, SETX, SF1, SF3A1, SF3A2, SF3A3
30. SF3B1, SF3B2, SF3B5, SF3B6, SFN, SFPQ, SFRP1, SFRP4, SFT2D1, SFT2D2, SFTPB, SFXN1, SFXN2, SFXN3, SGCB, SGCE, SGPL1, SGSH, SGTA, SGTB, SH2D1A, SH2D2A, SH3BGRL, SH3BGRL2, SH3BGRL3, SH3BP4, SH3GL1, SH3KBP1, SHB, SHC1, SHCBP1, SHISA2, SHISA3, SHISA4, SHMT1, SHMT2, SHPK, SHROOM2, SHROOM3, SHTN1, SI, SIAE, SIGIRR, SIGLEC1, SIL1, SIM2, SIN3A, SIPA1, SIRPA, SIRT5
31. SKIC2, SKIC3, SKIC8, SKIL, SKP1, SLC11A2, SLC12A1, SLC12A4, SLC12A7, SLC12A9, SLC15A1, SLC15A4, SLC15A5, SLC16A1, SLC16A10, SLC16A2, SLC16A4, SLC16A6, SLC17A5, SLC18A2, SLC19A1, SLC19A2, SLC1A1, SLC1A4, SLC1A5, SLC1A6, SLC20A1, SLC20A2, SLC22A13, SLC22A23, SLC22A5, SLC23A2, SLC25A1, SLC25A10, SLC25A11, SLC25A12, SLC25A22, SLC25A24, SLC25A3, SLC25A37, SLC25A4, SLC25A40, SLC25A6, SLC26A2, SLC26A6, SLC27A3, SLC27A4, SLC29A1, SLC29A2, SLC2A1
32. SLC2A3, SLC2A5, SLC2A6, SLC30A1, SLC30A7, SLC31A1, SLC33A1, SLC34A2, SLC35B2, SLC35E1, SLC35F2, SLC35F5, SLC37A2, SLC38A1, SLC38A2, SLC38A3, SLC38A4, SLC38A5, SLC38A9, SLC39A1, SLC39A10, SLC39A11, SLC39A14, SLC39A3, SLC39A4, SLC39A7, SLC3A2, SLC43A1, SLC43A2, SLC43A3, SLC44A1, SLC44A2, SLC44A4, SLC45A2, SLC46A1, SLC49A4, SLC4A11, SLC4A1AP, SLC4A2, SLC4A8, SLC52A3, SLC5A1, SLC5A6, SLC67A1, SLC6A14, SLC6A6, SLC6A8, SLC6A9, SLC7A1, SLC7A11
33. SLC7A2, SLC7A3, SLC7A4, SLC7A5, SLC7A6, SLC8A1, SLC9A1, SLC9A6, SLCO3A1, SLCO4A1, SLCO4C1, SLF1, SLFN12, SLFN13, SLFN5, SLIRP, SLIT1, SLIT2, SLIT3, SLITRK4, SLITRK6, SLK, SLTM, SMAD3, SMAD5, SMAGP, SMAP, SMAP1, SMARCA1, SMARCA2, SMARCA4, SMARCA5, SMARCB1, SMARCC1, SMARCC2, SMARCD1, SMARCD2, SMARCD3, SMARCE1, SMC1A, SMC2, SMC4, SMCHD1, SMG8, SMG9, SMIM10, SMIM2, SMIM5, SMN1, SMOC1
34. SMPD4, SMPDL3B, SMS, SMU1, SMYD5, SNAP23, SNAP25, SNAP29, SNAPIN, SNCA, SNCG, SND1, SNED1, SNF8, SNRNP200, SNRNP70, SNRPA, SNRPB2, SNRPC, SNRPD1, SNRPD2, SNRPD3, SNRPF, SNRPG, SNTB1, SNTB2, SNU13, SNUPN, SNW1, SNX12, SNX17, SNX18, SNX2, SNX24, SNX27, SNX3, SNX33, SNX4, SNX5, SNX8, SNX9, SOAT1, SOD2, SOD3, SON, SORBS1, SORD, SORL1, SORT1, SOX6
35. SPA17, SPAG9, SPANXB1, SPANXC, SPARC, SPATS2L, SPC24, SPC25, SPCS2, SPCS3, SPEF2, SPG21, SPIN3, SPIN4, SPINT1, SPINT2, SPMIP10, SPNS1, SPOCK1, SPON1, SPP1, SPP2, SPR, SPRED1, SPRY2, SPRY4, SPRYD7, SPTA1, SPTAN1, SPTB, SPTBN1, SPTBN4, SPTLC1, SPTLC2, SQOR, SQSTM1, SRC, SREK1, SRGAP2, SRGN, SRI, SRM, SRP14, SRP19, SRP54, SRP9, SRPK1, SRPRA, SRPRB, SRPX
36. SRPX2, SRR, SRRM5, SRRT, SRSF2, SRSF3, SRSF4, SRSF5, SRSF6, SRSF7, SRSF9, SRXN1, SSB, SSH2, SSR1, SSR3, SSR4, SSRP1, ST13, ST14, ST3GAL1, ST3GAL4, ST6GAL1, STAG2, STAM, STAM2, STAMBP, STAMBPL1, STARD3, STARD3NL, STAT1, STAT3, STAT5A, STAT5B, STAU1, STC1, STC2, STEAP2, STEAP3, STEAP4, STIM1, STING1, STIP1, STK10, STK16, STK24, STK25, STK26, STK38, STK38L
37. STK39, STK4, STK40, STMN2, STOM, STOML2, STRAP, STRIP2, STT3A, STT3B, STUB1, STX10, STX12, STX16, STX1A, STX2, STX3, STX4, STX5, STX6, STX7, STX8, STXBP1, STXBP2, STXBP6, SUB1, SUCLA2, SUCLG1, SUCLG2, SULT1A1, SULT1A4, SULT1C2, SULT1E1, SUMF2, SUMO2, SUMO3, SUPT16H, SUPT4H1, SUPT5H, SURF1, SURF4, SUSD1, SUSD2, SUSD3, SV2A, SVEP1, SVIL, SVIP, SWAP70, SYAP1
38. SYF2, SYK, SYMPK, SYNCRIP, SYNE2, SYNGR2, SYNPO, SYP, SYPL1, SYS1, SYT1, SYTL5, SYVN1, TAF10, TAF15, TAF1C, TAF9B, TAGLN, TAGLN2, TAGLN3, TALDO1, TAMM41, TANC1, TANK, TAOK1, TAOK3, TAP1, TAP2, TARDBP, TARS1, TASOR2, TATDN1, TAX1BP1, TAX1BP3, TBATA, TBC1D10A, TBC1D10B, TBC1D2, TBC1D24, TBC1D4, TBC1D9B, TBCA, TBCB, TBCC, TBCD, TBCE, TBK1, TBL1XR1, TBL2, TBL3
39. TBPL1, TBX6, TBXAS1, TCEA1, TCOF1, TCP1, TECR, TECTA, TENM2, TENM3, TENM4, TEP1, TERF2IP, TESC, TEX10, TFAM, TFAP4, TFB2M, TFCP2, TFEB, TFG, TFPI, TFPI2, TGFA, TGFB1, TGFB1I1, TGFB2, TGFBI, TGFBR1, TGFBR3, TGFBRAP1, TGM2, TGM3, TGOLN2, THADA, THBD, THBS1, THBS2, THBS3, THBS4, THEM6, THEMIS, THG1L, THNSL2, THOC1, THOC2, THOC3, THOC6, THUMPD2, THUMPD3
40. THY1, TIAL1, TIMM13, TIMM23, TIMM44, TIMM50, TIMM8A, TIMM9, TIMP2, TIMP3, TINAGL1, TIPRL, TJP1, TJP2, TJP3, TK1, TKFC, TKT, TLE3, TLE4, TLN1, TLN2, TLNRD1, TLR2, TLR3, TM4SF1, TM4SF20, TM7SF3, TM9SF3, TM9SF4, TMA16, TMBIM1, TMC4, TMC5, TMC6, TMC7, TMC8, TMCC1, TMCO1, TMED1, TMED10, TMED2, TMED3, TMED4, TMED9, TMEM100, TMEM109, TMEM11, TMEM120A, TMEM138
41. TMEM147, TMEM165, TMEM167A, TMEM168, TMEM179B, TMEM192, TMEM200A, TMEM205, TMEM209, TMEM214, TMEM222, TMEM230, TMEM237, TMEM238, TMEM243, TMEM245, TMEM256, TMEM258, TMEM30A, TMEM30B, TMEM33, TMEM35A, TMEM41B, TMEM43, TMEM47, TMEM50A, TMEM50B, TMEM51, TMEM54, TMEM59, TMEM63A, TMEM63B, TMEM65, TMEM68, TMEM87A, TMEM9, TMEM97, TMF1, TMIGD2, TMOD3, TMPO, TMPRSS4, TMPRSS7, TMSB10, TMT1A, TMT1B, TMX1, TMX3, TNF, TNFAIP2
42. TNFAIP6, TNFAIP8, TNFAIP8L1, TNFRSF10A, TNFRSF10B, TNFRSF10D, TNFRSF11B, TNFRSF12A, TNFRSF17, TNFRSF1A, TNFRSF21, TNFRSF6B, TNFSF10, TNIK, TNNC1, TNPO1, TNPO2, TNPO3, TNS3, TNXB, TOE1, TOGARAM2, TOLLIP, TOM1, TOM1L1, TOM1L2, TOMM22, TOMM34, TOMM40, TOMM7, TOMM70, TOP1, TOP1MT, TOP2A, TOP3A, TOR1AIP1, TOR1AIP2, TOR1B, TOR2A, TOR4A, TP53I3, TP53RK, TPBG, TPD52, TPD52L1, TPD52L2, TPH2, TPI1, TPM1, TPM2
43. TPM3, TPMT, TPP1, TPP2, TPPP, TPPP3, TPR, TPRA1, TPRKB, TPST1, TPT1, TRA2A, TRA2B, TRABD, TRADD, TRAF2, TRAF7, TRAM1, TRAP1, TRAPPC1, TRAPPC11, TRAPPC2, TRAPPC2L, TRAPPC4, TRAPPC5, TRAPPC6B, TRAPPC8, TRAT1, TRHDE, TRIB1, TRIL, TRIM14, TRIM16, TRIM21, TRIM22, TRIM23, TRIM25, TRIM28, TRIM32, TRIM33, TRIM47, TRIM56, TRIM72, TRIM75, TRIO, TRIP10, TRIP13, TRIP6, TRMT1, TRMT112
44. TRMT1L, TRMT6, TRMT61A, TROAP, TRPM4, TRPT1, TRPV2, TRPV4, TRRAP, TSBP1, TSC22D1, TSFM, TSG101, TSGA10, TSKU, TSN, TSNAX, TSPAN1, TSPAN11, TSPAN13, TSPAN14, TSPAN3, TSPAN32, TSPAN33, TSPAN4, TSPAN5, TSPAN6, TSPAN7, TSPAN8, TSPAN9, TSPO, TSPY10, TSPYL5, TSR1, TST, TTC1, TTC29, TTC33, TTC38, TTC41P, TTC5, TTC7A, TTC7B, TTC9C, TTI1, TTK, TTL, TTLL12, TTLL4, TTN
45. TTYH3, TUBA1A, TUBA1C, TUBA3E, TUBA4A, TUBAL3, TUBB, TUBB1, TUBB2A, TUBB2B, TUBB3, TUBB4A, TUBB4B, TUBB6, TUBB8, TUBGCP2, TUBGCP3, TUFM, TUT4, TWF1, TWF2, TXLNA, TXN, TXNDC17, TXNDC5, TXNL4B, TXNRD1, TYK2, TYMP, TYMS, TYRO3, U2AF1L4, U2AF2, UACA, UAP1L1, UBA1, UBA2, UBA3, UBA5, UBA52, UBA6, UBA7, UBAC1, UBAP2, UBASH3A, UBASH3B, UBB, UBE2A, UBE2D1, UBE2D3
46. UBE2G1, UBE2G2, UBE2H, UBE2K, UBE2L3, UBE2L6, UBE2M, UBE2N, UBE2O, UBE2R2, UBE2T, UBE2V2, UBE2Z, UBE3A, UBE3C, UBL3, UBL4A, UBL5, UBL7, UBP1, UBQLN1, UBQLN2, UBR1, UBR2, UBR4, UBR5, UBTD1, UBTF, UBTFL1, UBXN1, UBXN4, UBXN6, UBXN7, UCHL1, UCHL3, UCHL5, UEVLD, UFL1, UFM1, UGCG, UGDH, UGGT1, UGP2, UHRF1, ULBP1, ULBP2, ULBP3, ULK3, UNC119B, UNC45A
47. UNC5A, UNC5CL, UNC80, UPF1, UPF2, UPK1B, UPK3BL1, UPP1, UQCC1, UQCR10, UQCR11, UQCRB, UQCRC1, UQCRC2, UQCRFS1, UQCRFS1P1, UQCRH, UQCRQ, URB1, URB2, UROD, USH1C, USP10, USP15, USP19, USP24, USP34, USP39, USP5, USP6NL, USP7, USP9X, UTP15, UTP18, UTP20, UTP23, UTP4, UTRN, UTS2B, UVRAG, UXS1, UXT, VAC14, VAMP2, VAMP3, VAMP5, VAMP7, VAMP8, VANGL1, VAPA
48. VAPB, VARS1, VASH1, VASN, VASP, VAT1, VAV1, VAV2, VBP1, VCAM1, VCAN, VCL, VCP, VDAC2, VGF, VIL1, VILL, VIM, VIT, VKORC1, VKORC1L1, VMA21, VMP1, VPS11, VPS13C, VPS16, VPS18, VPS25, VPS26A, VPS28, VPS29, VPS33A, VPS35, VPS36, VPS37B, VPS37C, VPS37D, VPS41, VPS45, VPS4A, VPS4B, VPS50, VPS51, VPS52, VPS53, VPS9D1, VRK1, VSNL1, VTA1, VTCN1
49. VTI1B, VTN, VWA1, VWA2, VWF, WARS1, WASF2, WASHC4, WASL, WBP2, WDFY3, WDR1, WDR11, WDR12, WDR18, WDR20, WDR26, WDR36, WDR4, WDR45B, WDR48, WDR7, WDR75, WDR77, WDR81, WDR91, WEE1, WFDC1, WFS1, WLS, WNK1, WNT1, WNT16, WNT5A, WNT6, WRAP73, WWP1, WWP2, XAB2, XAGE1B, XDH, XIRP2, XPNPEP1, XPNPEP3, XPO1, XPO4, XPO5, XPO6, XPO7, XPOT
50. XRCC5, XRCC6, XRN2, XYLB, YARS1, YARS2, YBX1, YBX2, YBX3, YES1, YIF1A, YIF1B, YIPF3, YIPF4, YIPF5, YIPF6, YKT6, YOD1, YPEL5, YTHDC2, YTHDF1, YTHDF2, YWHAB, YWHAE, YWHAG, YWHAH, YWHAQ, YWHAZ, ZAP70, ZBED6, ZBTB8OS, ZC3H15, ZC3H18, ZC3HAV1, ZCCHC3, ZCCHC8, ZDBF2, ZDHHC20, ZDHHC23, ZDHHC5, ZDHHC9, ZFAND1, ZFAND4, ZFP36L1, ZFPL1, ZFYVE16, ZGRF1, ZMPSTE24, ZMYM6, ZNF19
51. ZNF207, ZNF214, ZNF225, ZNF326, ZNF407, ZNF480, ZNF512, ZNF622, ZNF625, ZNF687, ZNRD2, ZRANB1, ZRANB3, ZSCAN26, ZWILCH, ZZEF1

Category: Leukemia cells (part 2 of 2)